Ortholog: inhibitor of cysteine peptidase
KEGG ortholog K14475
Symbol: ICP

[Pathways]
- African trypanosomiasis (map05143)

[Genes in model organisms]
- Pseudomonas aeruginosa PAO1: icp

[Cross-references]
- COG: COG5513

[References]
- Santos CC et al. Role of the Trypanosoma brucei natural cysteine peptidase inhibitor ICP in differentiation and virulence. Mol Microbiol 66:991-1002 (2007) doi:10.1111/j.1365-2958.2007.05970.x
